Relations of Homo sapiens KPNA5 in Comparative Toxicogenomics Database, through Pathway Commons
Gene-to-gene relations here were derived automatically, often by joining two papers through a shared chemical. They need not mean that one gene acts on the other.

KPNA5 has its expression controlled by INS [PMID 28628672]; NOG [PMID 27188386].
KPNA5 is affected by 2,3,7,8-tetrachlorodibenzodioxine [PMID 20106945, 21632981, 32109520]; 3-isobutyl-1-methyl-7H-xanthine [PMID 28628672]; Aflatoxin B2 alpha [PMID 30157460]; CGP 52608 [PMID 28238834]; N(alpha)-methyl-L-tryptophan [PMID 31054353]; Resveratrol [PMID 23557933]; Zinc deficiency [PMID 22171008]; aflatoxin M1 [PMID 30928695]; benzo[a]pyrene [PMID 20106945, 21632981, 27901495]; benzo[e]pyrene [PMID 30157460]; bisphenol A [PMID 22574217, 28628672, 31601247]; butanal [PMID 26079696]; cadmium atom [PMID 35301059]; cisplatin [PMID 27392435]; dexamethasone [PMID 28628672]; dicrotophos [PMID 28302478]; dorsomorphin [PMID 27188386]; doxorubicin [PMID 29803840]; folic acid [PMID 21867686]; gold molecular entity [PMID 34973136]; indometacin [PMID 28628672]; leflunomide [PMID 28988120]; methapyrilene [PMID 30157460]; methyl methanesulfonate [PMID 23649840]; methylmercury chloride [PMID 28001369].
KPNA5 is affected by temozolomide [PMID 31758290]; trichostatin A [PMID 26272509, 27188386]; valproic acid [PMID 23179753, 24383497, 24935251, 25192806, 26272509, 27188386].
KPNA5 is in a complex with RORA.